Curated chemical-gene interactions, Comparative Toxicogenomics Database
Organism: Homo sapiens

The compound results in increased expression of protein:
- BAD, BAX, CDKN1A, TP53 (PMID 25592883)

The compound results in decreased expression of protein:
- BCL2, IL6, KLK3, PTGS2 (PMID 25592883)

The compound results in increased cleavage of protein:
- CASP8, CASP9 (PMID 25592883)

The compound results in decreased expression of protein modified form:
- AKT1 (PMID 25592883)

The compound affects the expression of protein:
- AR (PMID 25592883)

The compound results in increased expression of mRNA:
- BAX (PMID 25592883)

The compound results in decreased expression of mRNA:
- BCL2 (PMID 25592883)

Interactions in context:
- the compound results in decreased expression of and results in decreased phosphorylation of AKT1 protein (PMID 25592883)
- the compound results in increased cleavage of and results in increased activity of CASP3 protein (PMID 25592883)

Effects on cell and tissue processes:
- the compound results in decreased activation of protein kinase B activity, in Prostate, Cell Line, Tumor (PMID 25592883)
- the compound results in increased positive regulation of apoptotic DNA fragmentation, in Prostate, Cell Line, Tumor (PMID 25592883)
- the compound results in decreased positive regulation of NF-kappaB transcription factor activity, in Prostate, Cell Line, Tumor (PMID 25592883)
- the compound results in increased positive regulation of release of cytochrome c from mitochondria, in Prostate, Cell Line, Tumor (PMID 25592883)

Compound: obacunone glucoside (MeSH C411188)
